Gamma-aminobutyric acid receptor subunit gamma-1 (gene GABRG1, UniProt Q8N1C3, HMDBP08209, locus 4p12); also called GABA(A) receptor subunit gamma-1

Organism: Homo sapiens
Location: Cell membrane; Multi-pass membrane protein; Multi-pass membrane protein; Cell junction; synapse; postsynaptic cell membrane
General function: Involved in ion transport
Specific function: GABA, the major inhibitory neurotransmitter in the vertebrate brain, mediates neuronal inhibition by binding to the GABA/benzodiazepine receptor and opening an integral chloride channel
Domains: Neur_chan_LBD (PF02931), Neur_chan_memb (PF02932)

Associated metabolites
Chloride ion; gamma-Aminobutyric acid; Lorazepam (PMID 20138190, 11752090, 18384456); Temazepam (PMID 18384456, 20138190); Clobazam (PMID 11752090, 18384456); Alpha-hydroxyalprazolam (PMID 18384456); Chlordiazepoxide (PMID 11752090, 18384456); Adinazolam (PMID 6320036, 6148400); Clorazepate (PMID 11752090, 18384456); Midazolam (PMID 11752090, 18384456); Flurazepam (PMID 11752090, 18384456); Halazepam (PMID 6738302, 2867566); Oxazepam (PMID 11752090, 18384456); Triazolam (PMID 11752090, 18384456); Clonazepam (PMID 11752090, 18384456); Estazolam (PMID 639854, 2889803); Bromazepam (PMID 18384456); Clotiazepam (PMID 18604239, 18855614); Fludiazepam (PMID 2857046); Ketazolam (PMID 11752090, 18384456); Prazepam (PMID 7773620); Quazepam (PMID 3017690, 2892106); Cinolazepam (PMID 7849137); Nitrazepam (PMID 11752090, 18384456); Ethanol (PMID 17591544, 12921221); Benzodiazepine

Gene Ontology
Component: cell part; postsynaptic membrane; membrane; membrane part; intrinsic to membrane; integral to membrane
Function: molecular transducer activity; gaba-a receptor activity; gaba receptor activity; extracellular ligand-gated ion channel activity; ligand-gated ion channel activity; ion channel activity; ion transmembrane transporter activity; substrate-specific transmembrane transporter activity; transmembrane transporter activity; transmembrane receptor activity; receptor activity; transporter activity; signal transducer activity
Process: g-protein coupled receptor protein signaling pathway; ion transport; anion transport; inorganic anion transport; cell surface receptor linked signaling pathway; signaling pathway; signaling; transport; establishment of localization; gamma-aminobutyric acid signaling pathway; chloride transport

References
PMID 14702039, PMID 15489334, PMID 17974005